Pathway: phospholipid metabolism
Organism: Shewanella woodyi (strain ATCC 51908 / MS32)

Class: Lipid metabolism

Member: Phosphate acyltransferase, gene plsX (Swoo_2039), UniProt B1KRB6, EC 2.3.1.274
  a fatty acyl-[ACP] + phosphate = an acyl phosphate + holo-[ACP] [RHEA:42292]
  Location: Cytoplasm
  Function: Catalyzes the reversible formation of acyl-phosphate (acyl-PO(4)) from acyl-[acyl-carrier-protein] (acyl-ACP). This enzyme utilizes acyl-ACP as fatty acyl donor, but not acyl-CoA.
  Evidence for the pathway: by sequence model
Member: Glycerol-3-phosphate acyltransferase, gene plsY (Swoo_1158), UniProt B1KHE3, EC 2.3.1.275
  an acyl phosphate + sn-glycerol 3-phosphate = a 1-acyl-sn-glycero-3-phosphate + phosphate [RHEA:34075]
  Location: Cell inner membrane; Multi-pass membrane protein
  Function: Catalyzes the transfer of an acyl group from acyl-phosphate (acyl-PO(4)) to glycerol-3-phosphate (G3P) to form lysophosphatidic acid (LPA). This enzyme utilizes acyl-phosphate as fatty acyl donor, but not acyl-CoA or acyl-ACP.
  Evidence for the pathway: by sequence model
